Organism: Homo sapiens

Ligands in cell-cell communication lists:
1. (-)-alpha-Narcotine: listed by MetaLinksDB; metabolite binding; score 900
2. (±)-alpha-Narcotine: listed by MetaLinksDB; metabolite binding; score 900
3. 2-Ethylpyrazine: listed by MetaLinksDB; metabolite binding; score 900
4. AGT (Angiotensinogen): listed by NicheNet v1; predicted
5. APLN (Apelin): listed by NicheNet v1; predicted
6. Amygdalin: listed by MetaLinksDB; metabolite binding; score 907
7. Arbutin: listed by MetaLinksDB; metabolite binding; score 900
8. C5 (Complement C5): listed by NicheNet v1; predicted
9. CCL19 (C-C motif chemokine 19): listed by NicheNet v1; predicted
10. CCL20 (C-C motif chemokine 20): listed by NicheNet v1; predicted
11. CCL21 (C-C motif chemokine 21): listed by NicheNet v1; predicted
12. CCL25 (C-C motif chemokine 25): listed by NicheNet v1; predicted
13. CCL27 (C-C motif chemokine 27): listed by NicheNet v1; predicted
14. CCL28 (C-C motif chemokine 28): listed by NicheNet v1; predicted
15. CCL5 (C-C motif chemokine 5): listed by NicheNet v1; predicted
16. CORT (Cortistatin): listed by NicheNet v1; predicted
17. CXCL10 (C-X-C motif chemokine 10): listed by NicheNet v1; predicted
18. CXCL11 (C-X-C motif chemokine 11): listed by NicheNet v1; predicted
19. CXCL12 (Stromal cell-derived factor 1): listed by NicheNet v1; predicted
20. CXCL13 (C-X-C motif chemokine 13): listed by NicheNet v1; predicted
21. CXCL16 (C-X-C motif chemokine 16): listed by NicheNet v1; predicted
22. CXCL2 (C-X-C motif chemokine 2): listed by NicheNet v1; predicted
23. CXCL3 (C-X-C motif chemokine 3): listed by NicheNet v1; predicted
24. CXCL5 (C-X-C motif chemokine 5): listed by NicheNet v1; predicted
25. CXCL6 (C-X-C motif chemokine 6): listed by NicheNet v1; predicted
26. CXCL9 (C-X-C motif chemokine 9): listed by NicheNet v1; predicted
27. Coumarin: listed by MetaLinksDB; metabolite binding; score 900
28. GAL (Galanin peptides): listed by NicheNet v1; predicted
29. INSL5 (Insulin-like peptide INSL5): listed by NicheNet v1; predicted
30. Isohumulone A: listed by MetaLinksDB; metabolite binding; score 900
31. NPY (Pro-neuropeptide Y): listed by NicheNet v1; predicted
32. PDYN (Proenkephalin-B): listed by NicheNet v1; predicted
33. PENK (Proenkephalin-A): listed by NicheNet v1; predicted
34. PF4 (Platelet factor 4): listed by NicheNet v1; predicted
35. PMCH (Pro-MCH): listed by NicheNet v1; predicted
36. PNOC (Prepronociceptin): listed by NicheNet v1; predicted
37. POMC (Pro-opiomelanocortin): listed by NicheNet v1; predicted
38. PPBP (Platelet basic protein): listed by NicheNet v1; predicted
39. PPY (Pancreatic polypeptide prohormone): listed by NicheNet v1; predicted
40. PYY (Peptide YY): listed by NicheNet v1; predicted
41. Quassin: listed by MetaLinksDB; metabolite binding; score 900
42. RLN3 (Relaxin-3): listed by NicheNet v1; predicted
43. SAA1 (Serum amyloid A-1 protein): listed by NicheNet v1; predicted
44. SST (Somatostatin): listed by NicheNet v1; predicted

Receptor: TAS2R1
Protein name: Taste receptor type 2 member 1